Candidate Homo sapiens genes, from OCR of the figure and alias matching: PIK3CG, PIK3CD, PIK3CB, PIK3R3, PIK3R5, ULK1, PIK3R4, PIK3CA, PIK3R6

Caption: Autophagy process and potential targets for modulating autophagy. Activation of UNC51-like kinase (ULK) complex in response to certain signals initiates isolation membrane and the formation of phagophore. (Upstream pathway of ULK1 complex is depicted in .) Class III phosphoinositide 3-kinase (PI3K) complex composed of Beclin 1, class III PI3K, PIK3R4, and activating molecule in BECN1-regulated autophagy protein 1 (AMBRA1) is also required for the phagophore formation. The Atg-Atg12-Atg16L complex and LC3-II phosphatidylethanolamine (PE) conjugate promote the elongation and enwrap the cytosolic cargos including mitochondria, leading to the formation of autophagosome. Subsequently, lysosome fuses with the autophagosome (the formation of autolysosome) and releases acid hydrases into the interiors to degrade the cytosolic cargos. Autophagy can be activated by drugs such as BCL-2 homology 3 (BH3) mimetics that prevent the formation of autophagy inhibitory complex of Beclin 1 and BCL-2. In contrast, ubiquitin-mediated decrease of Beclin 1 protein by Spautin-1 and inhibition of class III PI3K by 3-methyladenine (3-MA) can inhibit autophagy. In addition, there are drugs to inhibit the late phase of autophagy process. Lysosomotropic agents that enhance lysosomal pH such as chloroquine inhibit lysosomal enzymes and also prevent the fusion of autophagosome and lysosome, resulting in inhibition of autophagy. Bafilomycin A1 inhibits the fusion of autophagosome and lysosome by inhibiting vacuolar ATPase (V-ATPase) located in the lysosomal membrane. Compounds such as pepstatin A and cystatin B are inhibitors for lysosomal protease. (Please also see .)
Paper: Autophagy: a potential therapeutic target in lung diseases. Kiichi Nakahira, et al. Am J Physiol Lung Cell Mol Physiol. 2013 Jul 15;305(2):L93-L107. PMC3726950, F1
Pathway figure: Autophagy process and potential targets for modulating autophagy
